Equation: (2E,6E)-farnesyl diphosphate + H2O = presilphiperfolan-8beta-ol + diphosphate
Left side:
- (2E,6E)-farnesyl diphosphate [2-trans,6-trans-farnesyl diphosphate(3−)]: CHEBI:175763; formula C15H25O7P2, charge -3; SMILES CC(C)=CCC/C(C)=C/CC/C(C)=C/COP(=O)([O-])OP(=O)([O-])[O-]
- H2O [water]: CHEBI:15377; formula H2O, charge 0; SMILES O
Right side:
- presilphiperfolan-8beta-ol [presilphiperfolan-8β-ol]: CHEBI:60968; formula C15H26O, charge 0; SMILES C[C@@H]1CC[C@H]2C(C)(C)C[C@]3(C)CC[C@@H]1[C@@]23O
- diphosphate [diphosphate(3−)]: CHEBI:33019; formula HO7P2, charge -3; SMILES O=P([O-])([O-])OP(=O)([O-])O
Reaction SMILES (left to right): CC(C)=CCC/C(C)=C/CC/C(C)=C/COP(=O)([O-])OP(=O)([O-])[O-].[H]O[H]>>[H][C@]12CC[C@@H](C)[C@@H]3CC[C@@](C)(CC1(C)C)[C@@]32O.O=P([O-])([O-])OP(=O)([O-])O
Status: approved, chemically balanced.

Enzymes curated in Swiss-Prot (1 proteins, 1 organisms):
- Botrytis cinerea (Noble rot fungus) (Botryotinia fuckeliana): BOT2 (Q6WP50; experimental; PMID:19035644, PMID:19476353)

Literature: PMID:19035644, PMID:19476353

Enzyme classification: EC 4.2.3.74, presilphiperfolanol synthase
Cross-references: MetaCyc RXN-10640; KEGG R09630
Rhea entry RHEA:27954.
